Urea degradation in Cupriavidus taiwanensis (strain DSM 17343 / BCRC 17206 / CCUG 44338 / CIP 107171 / LMG 19424 / R1) (Ralstonia taiwanensis (strain LMG 19424))

Class: Nitrogen metabolism

Sub-pathway: CO(2) and NH(3) from urea (urease route)
Step 1 of 1: Urease subunit gamma, gene ureA (RALTA_A1066), UniProt B3R3Z9, EC 3.5.1.5
  urea + 2 H2O + H(+) = hydrogencarbonate + 2 NH4(+) [RHEA:20557]
  Location: Cytoplasm
  Evidence for the pathway: by sequence model
Step 1 of 1: Urease subunit beta, gene ureB (RALTA_A1068), UniProt B3R401, EC 3.5.1.5
  urea + 2 H2O + H(+) = hydrogencarbonate + 2 NH4(+) [RHEA:20557]
  Location: Cytoplasm
  Evidence for the pathway: by sequence model
